CYP2C18 (Homo sapiens): relations recorded in Comparative Toxicogenomics Database
Gene-to-gene relations here were derived automatically, often by joining two papers through a shared chemical. They need not mean that one gene acts on the other.

CYP2C18 catalyses a step that precedes the step catalysed by CYP2C8 [PMID 28478157, 31629065]; CYP2C9 [PMID 28478157, 31629065]; CYP2D6 [PMID 28478157, 31629065]; CYP3A4 [PMID 28478157, 31629065]; GSTA2 [PMID 28478157, 31629065]; GSTA4 [PMID 28478157, 31629065]; GSTM2 [PMID 28478157, 31629065]; GSTM4 [PMID 28478157, 31629065]; GSTP1 [PMID 28478157, 31629065]; NQO1 [PMID 29281794, 31629065]; NQO2 [PMID 29281794, 31629065].
CYP2C18 changes the state of BID [PMID 16243959, 20138029]; CASP3 [PMID 16243959, 30871965, 31629065]; CAT [PMID 9733665, 32278787]; PARP1 [PMID 16243959, 30871965]; PTK2 [PMID 16243959, 16699520]; TOP2A [PMID 16243959, 22218491].
CYP2C18 controls consumption of 5-Hydroxythalidomide [PMID 24350712]; amodiaquine [PMID 31629065]; dronedarone [PMID 29616291]; ifosfamide [PMID 15301741]; lansoprazole [PMID 7870052]; methoxychlor [PMID 9733665]; tolbutamide [PMID 15301741]; triflumuron [PMID 31082524].
CYP2C18 controls production of 1,1,1-Trichloro-2-(4-hydroxyphenyl)-2-(4-methoxyphenyl)ethane [PMID 9733665]; 1,4-naphthoquinone [PMID 16243959]; 5-hydroxydiclofenac [PMID 24246759].
CYP2C18 has its expression controlled by MIR21 [PMID 28193462]; MIR31 [PMID 28193462].
CYP2C18 is affected by 2,3,7,8-tetrachlorodibenzodioxine [PMID 16985168]; 4,4'-sulfonyldiphenol [PMID 31601247]; Arsenic [PMID 32525701]; Resveratrol [PMID 23557933]; Rosiglitazone [PMID 25572481]; aflatoxin B1 [PMID 20106945, 22100608, 27153756]; all-trans-retinoic acid [PMID 16985168]; aristolochic acid A [PMID 33212167]; atazanavir sulfate [PMID 33819548]; benzo[a]pyrene [PMID 27901495, 32234424]; beta-naphthoflavone [PMID 16985168]; bisphenol A [PMID 31601247]; butanal [PMID 26079696]; chenodeoxycholic acid [PMID 33819548]; crocidolite asbestos [PMID 25351596]; cyclosporin A [PMID 20106945, 33819548]; deoxycholic acid [PMID 33819548]; fulvestrant [PMID 31601247]; glycochenodeoxycholic acid [PMID 33819548]; glycocholic acid [PMID 33819548]; glycodeoxycholic acid [PMID 33819548]; nefazodone [PMID 33819548]; paracetamol [PMID 21420995, 29067470, 33819548]; progesterone [PMID 18070364]; propanal [PMID 26079696].
CYP2C18 is affected by rifampicin [PMID 22258563, 31629065]; senecionine [PMID 26100227]; silicon dioxide [PMID 25351596]; sodium arsenite [PMID 29301061]; sporidesmin A [PMID 28193462]; tartrazine [PMID 33819548].